Organism: Blochmanniella floridana

Sub-pathway: L-threonine from L-aspartate
Step 4 of 5: Homoserine kinase, gene thrB (Bfl112), UniProt Q7VQL6, EC 2.7.1.39
  L-homoserine + ATP = O-phospho-L-homoserine + ADP + H(+) [RHEA:13985]
  Location: Cytoplasm
  Function: Catalyzes the ATP-dependent phosphorylation of L-homoserine to L-homoserine phosphate.
  Evidence for the pathway: by sequence model

Pathway: L-threonine biosynthesis (amino-acid biosynthesis) in Blochmanniella floridana.
